KIF24: pathway-derived functional interactions
Reactome functional interaction network. Organism: Homo sapiens.

KIF24 acts on [catalysis] RAB8A.
KIF24 is acted on by [activation] SEPTIN2.
KIF24 is acted on by [expression control] E2F4.
KIF24 is functionally linked, without direction, to [same complex, shared input] AHI1, B9D1, B9D2, C2CD3, CC2D2A, CEP164, CEP83, CEP89, FBF1, MARK4, MKS1, NPHP1, NPHP4, RAB11A, RAB3IP, RPGRIP1L, SCLT1, TCTN1, TCTN2, TCTN3, TMEM216, TMEM67, TTBK2.
KIF24 is functionally linked, without direction, to [same complex] ACTR1A, AKAP9, ALMS1, CCP110, CDK1, CDK5RAP2, CEP131, CEP135, CEP152, CEP162, CEP192, CEP250, CEP290, CEP41, CEP43, CEP57, CEP63, CEP70, CEP72, CEP76, CEP78, CEP97, CETN2, CKAP5, CLASP1, CNTRL, CPAP, CSNK1D, CSNK1E, DCTN1, DCTN2, DCTN3, DYNC1H1, DYNC1I2, DYNLL1, HAUS1, HAUS2, HAUS3, HAUS4, HAUS5, HAUS6, HAUS7, HAUS8, HSP90AA1, IQCB1, MAPRE1, NDE1, NEDD1, NEK2, NINL, ODF2, OFD1, PAFAH1B1, PCM1, PCNT, PLK1, PLK4, PPP2R1A, PRKACA, PRKAR2B, SDCCAG8, SFI1, SSNA1, TUBA1A, TUBA4A, TUBB, TUBB4A, TUBB4B, TUBG1, YWHAE, YWHAG.